A biochemical reaction

## Equation
3beta-Hydroxy-4beta-methyl-5alpha-cholest-7-ene-4alpha-carbaldehyde + 2 Ferrocytochrome b5 + Oxygen + 2 H+ <=> 3beta-Hydroxy-4beta-methyl-5alpha-cholest-7-ene-4alpha-carboxylate + 2 Ferricytochrome b5 + H2O

## Compounds
* H2O (C00001, H2O)
* Oxygen (C00007, O2)
* H+ (C00080, H)
* Ferricytochrome b5 (C00996)
* Ferrocytochrome b5 (C00999)
* 3beta-Hydroxy-4beta-methyl-5alpha-cholest-7-ene-4alpha-carboxylate (C04840, C29H48O3)
* 3beta-Hydroxy-4beta-methyl-5alpha-cholest-7-ene-4alpha-carbaldehyde (C11509, C29H48O2)

## Substrate-product pairs
* 3beta-Hydroxy-4beta-methyl-5alpha-cholest-7-ene-4alpha-carboxylate / 3beta-Hydroxy-4beta-methyl-5alpha-cholest-7-ene-4alpha-carbaldehyde (RC01563)

The reaction described above: 3beta-hydroxy-4beta-methyl-5alpha-cholest-7-ene-4alpha-carbaldehyde,ferrocytochrome-b5:oxygen oxidoreductase (hydroxylating)
KEGG reaction R05734

## Enzymes
* 1.14.13.73 Transferred to (EC 1.14.18.9)

## Comment
* the last step of three-step reaction (see R10057, R04501+R05733+R05734)

## Cross-references
* RHEA: 55235
